NKX6-1 (NK6 homeobox 1)
Homo sapiens, CollecTRI2

Regulator class: DNA-binding transcription factor
Content: signed links from curated resources and from text mining of abstracts (ExTRI2); counts in brackets are statements of an increase or a decrease

Activated targets (20):
- AURKA (aurora kinase A): ExTRI2 (2 up, 0 down); PMID 26030060
- CCNA2 (cyclin A2): ExTRI2; PMID 18347054
- CCNE1 (cyclin E1): ExTRI2, NTNU Curated (2 up, 0 down); PMID 24706823
- CDH1 (cadherin 1): ExTRI2; PMID 26257059
- E2F1 (E2F transcription factor 1): ExTRI2, NTNU Curated (2 up, 0 down); PMID 24706823
- FOS (Fos proto-oncogene, AP-1 transcription factor subunit): ExTRI2; PMID 27164028
- FOXN4 (forkhead box N4): ExTRI2; PMID 25369423
- GATA2 (GATA binding protein 2): ExTRI2 (2 up, 0 down); PMID 25369423, 14973276
- GATA3 (GATA binding protein 3): ExTRI2; PMID 14973276
- HNF1A (HNF1 homeobox A): ExTRI2, NTNU Curated (3 up, 0 down); PMID 20106981
- INS (insulin): ExTRI2, GEREDB, NTNU Curated (5 up, 1 down); PMID 10567713, 18506085, 10799563, 16101311, 21108535, 24035389, 24365150, 32862769
- ISL1 (ISL LIM homeobox 1): ExTRI2; PMID 21108535
- MAFA (MAF bZIP transcription factor A): ExTRI2, Pavlidis2021 (2 up, 0 down); PMID 20584984, 14973194, 23382704
- NEUROG3 (neurogenin 3): ExTRI2; PMID 21108535
- NR4A1 (nuclear receptor subfamily 4 group A member 1): ExTRI2 (4 up, 0 down); PMID 27164028, 26788519, 26030060, 24706823
- NR4A3 (nuclear receptor subfamily 4 group A member 3): ExTRI2 (4 up, 0 down); PMID 27164028, 26788519, 26030060, 24706823
- PDX1 (pancreatic and duodenal homeobox 1): ExTRI2, GEREDB (3 up, 1 down); PMID 21108535, 32857429, 30359326, 23382704
- RASGRP1 (RAS guanyl releasing protein 1): ExTRI2 (2 up, 0 down); PMID 31691004
- REG3A (regenerating family member 3 alpha): ExTRI2; PMID 17054456
- VGF (VGF nerve growth factor inducible): ExTRI2 (3 up, 0 down); PMID 27164028, 22768837, 32176701

Repressed targets (8):
- ARX (aristaless related homeobox): ExTRI2, NTNU Curated (0 up, 2 down); PMID 23382704, 32149367
- CDH2 (cadherin 2): ExTRI2; PMID 26257059
- GCG (glucagon): ExTRI2, NTNU Curated (0 up, 5 down); PMID 17263687, 21824254, 15883383, 23897760
- IL6 (interleukin 6): ExTRI2, CytReg (5 up, 1 down); PMID 27032575
- NOTCH1 (notch receptor 1): ExTRI2; PMID 27924849
- OLIG2 (oligodendrocyte transcription factor 2): ExTRI2, Pavlidis2021 (1 up, 1 down); PMID 15629701, 12874134
- TP53 (tumor protein p53): ExTRI2; PMID 36707464
- VIM (vimentin): ExTRI2; PMID 26257059

Targets with no sign in the literature, given a positive sign by the database's default rules (11):
- ERO1B (endoplasmic reticulum oxidoreductase 1 beta): ExTRI2; PMID 36639413
- GLP1R (glucagon like peptide 1 receptor): ExTRI2; PMID 25277396
- HDAC1 (histone deacetylase 1): ExTRI2; PMID 30322885
- ITGA6 (integrin subunit alpha 6): ExTRI2; PMID 33906647
- KLF8 (KLF transcription factor 8): ExTRI2; PMID 33906647
- MYC (MYC proto-oncogene, bHLH transcription factor): ExTRI2; PMID 33906647
- PC (pyruvate carboxylase): ExTRI2; PMID 36639413
- SLC2A2 (solute carrier family 2 member 2): ExTRI2; PMID 36639413, 25277396
- SLC30A8 (solute carrier family 30 member 8): ExTRI2; PMID 36639413
- SNCA (synuclein alpha): ExTRI2; PMID 27096366
- UBE2C (ubiquitin conjugating enzyme E2 C): ExTRI2; PMID 37486389
